microRNA: ssc-miR-421-3p
Species: Sus scrofa
Database: miRTarBase
Content: experimentally tested microRNA to target interactions; genes are those of the organism named

Repressed targets with strong evidence (1):
- SIRT3 (sirtuin 3): Luciferase reporter assay (site UGACCUAGGAAAACUGUACAA); PMID 27107702
